Reaction: H(+) + 30-hydroxy-11-oxo-beta-amyrin + O2 + NADPH = NADP(+) + glycyrrhetaldehyde + 2 H2O
Mass and charge balanced.

The same reaction in each source database:
- ModelSEED: NADPH + O2 + H+ + 30-Hydroxy-11-oxo-beta-amyrin = 2 H2O + NADP + Glycyrrhetaldehyde

Names: 30-hydroxy-11-oxo-beta-amyrin,NADPH:oxygen oxidoreductase (30-hydroxylating)

Source identifiers: ModelSEED rxn40148
MetaNetX MNXR183347
